MNXR170467: reaction in the MetaNetX namespace

Reaction: tetradecanoyl-CoA (MNXM1104283) + 13-cis-retinol (MNXM1363774) = CoA (MNXM727276) + 13-cis-retinyl tetradecanoate (MNXM745593)
Mass and charge balanced.
Compounds:
- tetradecanoyl-CoA (MNXM1104283; chebi:57385), C35H58N7O17P3S, charge -4, SMILES CCCCCCCCCCCCCC(=O)SCCNC(=O)CCNC(=O)[C@H](O)C(C)(C)COP(=O)([O-])OP(=O)([O-])OC[C@H]1O[C@@H](N2C=NC3=C2N=CN=C3N)[C@H](O)[C@@H]1OP(=O)([O-])[O-]
- 13-cis-retinol (MNXM1363774; chebi:45479), C20H30O, charge 0, SMILES CC1=C(/C=C/C(C)=C/C=C/C(C)=C\CO)C(C)(C)CCC1
- CoA (MNXM727276; chebi:57287), C21H32N7O16P3S, charge -4, SMILES CC(C)(COP(=O)([O-])OP(=O)([O-])OC[C@H]1O[C@@H](N2C=NC3=C2N=CN=C3N)[C@H](O)[C@@H]1OP(=O)([O-])[O-])[C@@H](O)C(=O)NCCC(=O)NCCS
- 13-cis-retinyl tetradecanoate (MNXM745593; chebi:138704), C34H56O2, charge 0, SMILES CCCCCCCCCCCCCC(=O)OC/C=C(C)\C=C\C=C(C)\C=C\C1=C(C)CCCC1(C)C

The same reaction in each source database:
- Rhea 55280: 13-cis-retinol + tetradecanoyl-CoA = 13-cis-retinyl tetradecanoate + CoA
